Pathway: S-adenosyl-L-methionine biosynthesis
Organism: Methylorubrum extorquens (strain PA1) (Methylobacterium extorquens)

Class: Amino-acid biosynthesis

Sub-pathway: S-adenosyl-L-methionine from L-methionine
Step 1 of 1: S-adenosylmethionine synthase, gene metK (Mext_3306), UniProt A9W731, EC 2.5.1.6
  L-methionine + ATP + H2O = S-adenosyl-L-methionine + phosphate + diphosphate [RHEA:21080]
  Cofactors: Mg(2+), K(+)
  Location: Cytoplasm
  Function: Catalyzes the formation of S-adenosylmethionine (AdoMet) from methionine and ATP. The overall synthetic reaction is composed of two sequential steps, AdoMet formation and the subsequent tripolyphosphate hydrolysis which occurs prior to release of AdoMet from the enzyme.
  Evidence for the pathway: by sequence model
